FLNC
Organism: Homo sapiens

Complexes listed under this subunit:
1. GP1BA, FLNC [PDB; PDB:4mgx]
2. FLNC, FBLIM1 [PDB; PDB:2k9u]
3. FLNC, HSPB7 [PDB, hu.MAP2, hu.MAP3; PDB:8pa0]
4. FLNC x2 [PDB; PDB:7ouv, PDB:3v8o, PDB:7p0e, PDB:7ouu]